Vitamin D in inflammatory diseases
Homo sapiens pathway, WikiPathways WP4482
Classified as: vitamin D metabolic pathway; infectious disease pathway; inflammatory response pathway

Vitamin D in inflammatory diseases. 
Inhibition of the p38 MAP kinase pathway. Proinflammatory stimuli lead to p38MAP kinase phosphorylation and activation which subsequently induces expression of many proinflammatory proteins. MED14 is part of the mediator complex involved in the regulation of transcriptional initiation and it was found to form a complex with VDR and mediate ligand-dependent enhancement of transcription by the VDR. SMAD, NFAT and NFκB signaling and modulation of these signaling pathways by VDR/RXR.

Interactions (the order is not curated; it follows the arrows of the diagram):
1. Cell stress (UV-light, heat), proinflammatory cytokines growth factors -> MAP3K1
2. MAP3K1 -> MAP2K6
3. Proinflammatory cytokines, oxidative stress, UV light, Bacterial products e.g. LPS -> IkKA (CHUK):IkKB (IKBKB):IkKG (IKBKG) complex
4. IkKA (CHUK):IkKB (IKBKB):IkKG (IKBKG) complex -> NFKB1:RELA:IkBA (NFKBIA) complex
5. NFKB1:RELA:IkBA (NFKBIA) complex -> IkBA (NFKBIA) {P}
6. NFKB1:RELA:IkBA (NFKBIA) complex -> RELA:NFKB1 complex
7. TGFB receptor activation -> SMAD3 {P}
8. SMAD3 {P} -> SMAD4:SMAD3 {P} complex
9. SMAD4:SMAD3 {P} complex -> VDR:RXR (RXRA) complex
10. VDR:RXR (RXRA) complex -> SMAD4:SMAD3 {P} complex
11. T-cell receptor activation -> PPP3CA:PPP3R1 complex
12. PPP3CA:PPP3R1 complex -> NFAT (NFATC1)
13. Cortisol -> Med14:GCR (NR3C1):VDR complex
14. Med14:GCR (NR3C1):VDR complex stimulates MKP1 (DUSP1)
15. MKP1 (DUSP1) -| p38 (MAPK14)
16. p38 (MAPK14) -> IL6 and TNF expression inflammation, apoptosis, cell growth, cell differentiation
17. Vitamin D -> Med14:GCR (NR3C1):VDR complex
18. MAP2K3 -> p38 (MAPK14)
19. NFAT (NFATC1) {P} -> PPP3CA:PPP3R1 complex
20. RXR (RXRA):VDR complex stimulates NFKB1:RELA:IkBA (NFKBIA) complex
21. RXR (RXRA):VDR complex -| NFAT (NFATC1)
22. RXR (RXRA):VDR complex -| RELA:NFKB1 complex
23. DNA -> (IL6, TNF)

Also drawn, without a connecting line: IL6; TNF

Genes and proteins (22): NFKB1, CHUK, IKBKB, IKBKG, RELA, NFKBIA, IL6, TNF, RXRA, SMAD4, PPP3CA, PPP3R1, MAP2K3, SMAD3, NFATC1, DUSP1, MAPK14, MAP2K6, MAP3K1, VDR, MED14, NR3C1

Metabolites: Vitamin D, Cortisol

Diagram labels: Calcineurin; Induction; Nucleus; DNA
References:
- Lawrence T (2009) The nuclear factor NF-kappaB pathwayin inflammation. Cold Spring Harb Perspect Biol. PMID 20457564
- Wöbke TK et al. (2014) Vitamin D in inflammatory diseases. Front Physiol. PMID 25071589